RHEA:44092: nonadecanoate + ATP + CoA = nonadecanoyl-CoA + AMP + diphosphate

Left side:
- nonadecanoate: CHEBI:78796; formula C19H37O2, charge -1; SMILES CCCCCCCCCCCCCCCCCCC(=O)[O-]
- ATP [ATP(4−)]: CHEBI:30616; formula C10H12N5O13P3, charge -4; SMILES Nc1ncnc2c1ncn2[C@@H]1O[C@H](COP(=O)([O-])OP(=O)([O-])OP(=O)([O-])[O-])[C@@H](O)[C@H]1O
- CoA [coenzyme A(4−)]: CHEBI:57287; formula C21H32N7O16P3S, charge -4; SMILES CC(C)(COP(=O)([O-])OP(=O)([O-])OC[C@H]1O[C@@H](n2cnc3c(N)ncnc32)[C@H](O)[C@@H]1OP(=O)([O-])[O-])[C@@H](O)C(=O)NCCC(=O)NCCS
Right side:
- nonadecanoyl-CoA [nonadecanoyl-CoA(4−)]: CHEBI:75105; formula C40H68N7O17P3S, charge -4; SMILES CCCCCCCCCCCCCCCCCCC(=O)SCCNC(=O)CCNC(=O)[C@H](O)C(C)(C)COP(=O)([O-])OP(=O)([O-])OC[C@H]1O[C@@H](n2cnc3c(N)ncnc32)[C@H](O)[C@@H]1OP(=O)([O-])[O-]
- AMP [adenosine 5'-monophosphate(2−)]: CHEBI:456215; formula C10H12N5O7P, charge -2; SMILES Nc1ncnc2c1ncn2[C@@H]1O[C@H](COP(=O)([O-])[O-])[C@@H](O)[C@H]1O
- diphosphate [diphosphate(3−)]: CHEBI:33019; formula HO7P2, charge -3; SMILES O=P([O-])([O-])OP(=O)([O-])O
Reaction SMILES (left to right): CCCCCCCCCCCCCCCCCCC(=O)[O-].NC1=NC=NC2=C1N=CN2[C@@H]1O[C@H](COP(=O)([O-])OP(=O)([O-])OP(=O)([O-])[O-])[C@@H](O)[C@H]1O.CC(C)(COP(=O)([O-])OP(=O)([O-])OC[C@H]1O[C@@H](N2C=NC3=C2N=CN=C3N)[C@H](O)[C@@H]1OP(=O)([O-])[O-])[C@@H](O)C(=O)NCCC(=O)NCCS>>CCCCCCCCCCCCCCCCCCC(=O)SCCNC(=O)CCNC(=O)[C@H](O)C(C)(C)COP(=O)([O-])OP(=O)([O-])OC[C@H]1O[C@@H](N2C=NC3=C2N=CN=C3N)[C@H](O)[C@@H]1OP(=O)([O-])[O-].NC1=NC=NC2=C1N=CN2[C@@H]1O[C@H](COP(=O)([O-])[O-])[C@@H](O)[C@H]1O.O=P([O-])([O-])OP(=O)([O-])O
Status: approved, chemically balanced.
Gene Ontology function: GO:0004467 long-chain fatty acid-CoA ligase activity
Specific form of: a long-chain fatty acid + ATP + CoA = a long-chain fatty acyl-CoA + AMP + diphosphate (RHEA:15421)

Enzymes curated in Swiss-Prot (1 proteins, 1 organisms):
- Saccharomyces cerevisiae (strain ATCC 204508 / S288c) (Baker's yeast): FAA2, Long-chain-fatty-acid--CoA ligase 2 (P39518; physiological direction left-to-right; experimental; PMID:8206942)

Literature: PMID:8206942
